Arsenicals
Mus musculus, Comparative Toxicogenomics Database, MeSH D001152

Arsenicals affects the expression of mRNA:
- Gnrh1, Kiss1, Pou2f2, Ttf1 (PMID 29567609)

Arsenicals results in increased expression of protein:
- Gnrh1, Kiss1, Lhb (PMID 29567609)

Arsenicals affects the expression of protein:
- Pou2f2, Ttf1 (PMID 29567609)

Interactions in context:
- Folic Acid deficiency promotes the reaction [FOLR2 gene mutant form results in increased susceptibility to Arsenicals] (PMID 15694460)
- FOLR2 gene mutant form results in increased susceptibility to Arsenicals (PMID 15694460)

Effects on cell and tissue processes:
- [[Methionine results in increased cellular response to arsenite(3-)] which results in increased methylation of Arsenites] which results in decreased abundance of Arsenicals, in Blood (PMID 21560223)
- [[Methionine results in increased cellular response to arsenite(3-)] which results in increased methylation of Arsenites] which results in decreased abundance of Arsenicals, in Brain (PMID 21560223)
- [Folic Acid deficiency affects response to arsenic-containing substance] which results in decreased abundance of Arsenicals, in Urine (PMID 15694460)
